Curated chemical-gene interactions, Comparative Toxicogenomics Database
Organism: Mus musculus

The compound results in decreased activity of protein:
- Srpk1, Srpk2 (PMID 16840555)

Interactions in context:
- the compound inhibits the reaction [EGF protein results in increased phosphorylation of and affects the localization of SRPK1 protein] (PMID 30138656)

Effects on cell and tissue processes:
- the compound results in decreased cell-abiotic substrate adhesion, in Skin, Cell Line, Tumor (PMID 30138656)
- the compound results in decreased cell chemotaxis, in Skin, Cell Line, Tumor (PMID 30138656)
- the compound results in decreased cell migration, in Skin, Cell Line, Tumor (PMID 30138656)
- the compound results in decreased cell population proliferation, in Skin, Cell Line, Tumor (PMID 30138656)

Compound: SRPIN340 (MeSH C584061)
